A mathematical model
Converted automatically from a diagram. The converter did not recognize some arrows, so a reaction below may stand for an inhibition or another kind of link.


Species
- Stalk: symbol species_0; initial 0
- UCP2: symbol species_1; initial 0; GeneID 7351
- UCP1: symbol species_2; initial 0; GeneID 7350
- COX6B1: symbol species_3; initial 0; GeneID 1340
- ATP5C1: symbol species_4; initial 0; GeneID 509
- SLC25A5: symbol species_5; initial 0; GeneID 292
- NDUFB8: symbol species_6; initial 0; GeneID 4714
- H+: symbol species_7; initial 0; CHEBI:15378
- NDUFA1: symbol species_8; initial 0; GeneID 4694
- COX7A3: symbol species_9; initial 0; UniProt O60397 COX7A2P2
- ATP5A1: symbol species_10; initial 0; GeneID 498
- F1 complex: symbol species_11; initial 0
- COX6C: symbol species_12; initial 0; GeneID 1345
- Cytochrome C: symbol species_13; initial 0; KEGG C00524
- ATPIF1: symbol species_14; initial 0; GeneID 93974
- COX1: symbol species_15; initial 0; GeneID 4512
- ATP8: symbol species_16; initial 0; GeneID 4509
- NDUFA5: symbol species_17; initial 0; GeneID 4698
- H2O: symbol species_18; initial 0; HMDB HMDB0002111
- ATP5H: symbol species_19; initial 0; GeneID 10476
- COX7A2L: symbol species_20; initial 0; GeneID 9167
- UQCRB: symbol species_21; initial 0; GeneID 7381
- DAP13: symbol species_22; initial 0; GeneID 55967
- NDUFB5: symbol species_23; initial 0; GeneID 4711
- NAD+: symbol species_24; initial 0; KEGG C00003
- COX5B: symbol species_25; initial 0; GeneID 1329
- ATP5D: symbol species_26; initial 0; GeneID 513
- NDUFS1: symbol species_27; initial 0; GeneID 4719
- ND6: symbol species_28; initial 0; GeneID 4541
- d7f68: symbol species_29; initial 0
- COX5A: symbol species_30; initial 0; GeneID 9377
- ATP5O: symbol species_31; initial 0; GeneID 539
- FAD: symbol species_32; initial 0; KEGG C00016
- COX7B: symbol species_33; initial 0; GeneID 1349
- c4d30: symbol species_34; initial 0
- ND1: symbol species_35; initial 0; GeneID 4535
- ATP: symbol species_36; initial 0; KEGG C00002
- NDUFA9: symbol species_37; initial 0; GeneID 4704
- Complex 4: symbol species_38; initial 0
- ND4: symbol species_39; initial 0; GeneID 4538
- NDUFB2: symbol species_40; initial 0; GeneID 4708
- e-: symbol species_41; initial 0; KEGG C05359
- COX4I1: symbol species_42; initial 0; GeneID 1327
- COX2: symbol species_43; initial 0; GeneID 4513
- NDUFA3: symbol species_44; initial 0; GeneID 4696
- ATP5S: symbol species_45; initial 0; GeneID 27109
- NDUFB10: symbol species_46; initial 0; GeneID 4716
- SURF1: symbol species_47; initial 0; GeneID 6834
- UQCRFS1: symbol species_48; initial 0; GeneID 7386
- ND5: symbol species_49; initial 0; GeneID 4540
- SCO1: symbol species_50; initial 0; GeneID 6341
- ATP5G1: symbol species_51; initial 0; GeneID 516
- ATP6: symbol species_52; initial 0; GeneID 4508
- NDUFS3: symbol species_53; initial 0; GeneID 4722
- NDUFA4: symbol species_54; initial 0; GeneID 4697
- Assembly PW
complex 1: symbol species_55; initial 0
- d719e: symbol species_56; initial 0
- NDUFB6: symbol species_57; initial 0; GeneID 4712
- NDUFA10: symbol species_58; initial 0; GeneID 4705
- NDUFA11: symbol species_59; initial 0; GeneID 126328
- ND2: symbol species_60; initial 0; GeneID 4536
- NDUFV3: symbol species_61; initial 0; GeneID 4731
- COX3: symbol species_62; initial 0; GeneID 4514
- ND3: symbol species_63; initial 0; GeneID 4537
- NDUFS6: symbol species_64; initial 0; GeneID 4726
- UCRC: symbol species_65; initial 0; GeneID 29796
- c3e7a: symbol species_66; initial 0
- SLC25A27: symbol species_67; initial 0; GeneID 9481
- NDUFA8: symbol species_68; initial 0; GeneID 4702
- NDUFB3: symbol species_69; initial 0; GeneID 4709
- ATP5E: symbol species_70; initial 0; GeneID 514
- F0 complex: symbol species_71; initial 0
- NDUFV1: symbol species_72; initial 0; GeneID 4723
- NDUFA13: symbol species_73; initial 0; hgnc NDUFA13
- SDHB: symbol species_74; initial 0; GeneID 6390
- SLC25A4: symbol species_75; initial 0; GeneID 291
- TCA cycle: symbol species_76; initial 0
- QP-C: symbol species_77; initial 0; GeneID 27089
- UQCRH: symbol species_78; initial 0; GeneID 7388
- ATP5G2: symbol species_79; initial 0; GeneID 517
- NDUFS2: symbol species_80; initial 0; GeneID 4720
- ATP5G3: symbol species_81; initial 0; GeneID 518
- SDHC: symbol species_82; initial 0; GeneID 6391
- NDUFC1: symbol species_83; initial 0; GeneID 4717
- NDUFS7: symbol species_84; initial 0; GeneID 374291
- SDHD: symbol species_85; initial 0; GeneID 6392
- NDUFB9: symbol species_86; initial 0; GeneID 4715
- COX7C: symbol species_87; initial 0; GeneID 1350
- ATP5J: symbol species_88; initial 0; GeneID 522
- NDUFA7: symbol species_89; initial 0; GeneID 4701
- SDHA: symbol species_90; initial 0; GeneID 6389
- COX17: symbol species_91; initial 0; GeneID 10063
- NDUFAB1: symbol species_92; initial 0; GeneID 4706
- COX7A2: symbol species_93; initial 0; GeneID 1347
- ATP5J2: symbol species_94; initial 0; GeneID 9551
- SLC25A6: symbol species_95; initial 0; GeneID 293
- NDUFC2: symbol species_96; initial 0; GeneID 4718
- NDUFB4: symbol species_97; initial 0; GeneID 4710
- FADH2: symbol species_98; initial 0; KEGG C01352
- NDUFB7: symbol species_99; initial 0; GeneID 4713
- ATP5B: symbol species_100; initial 0; GeneID 506
- UQCRC2: symbol species_101; initial 0; GeneID 7385
- UQCR: symbol species_102; initial 0; GeneID 10975
- ND4L: symbol species_103; initial 0; GeneID 4539
- UQCRC1: symbol species_104; initial 0; GeneID 7384
- Succinate: symbol species_105; initial 0; KEGG C00042
- UCP3: symbol species_106; initial 0; GeneID 7352
- NDUFS4: symbol species_107; initial 0; GeneID 4724
- ATP synthase
complex: symbol species_108; initial 0
- ATP5L: symbol species_109; initial 0; GeneID 10632
- NDUFA6: symbol species_110; initial 0; GeneID 4700
- COX7A1: symbol species_111; initial 0; GeneID 1346
- CYTB: symbol species_112; initial 0; GeneID 4519
- NDUFS5: symbol species_113; initial 0; GeneID 4725
- COX15: symbol species_114; initial 0; GeneID 1355
- NDUFS8: symbol species_115; initial 0; GeneID 4728
- COX6A1: symbol species_116; initial 0; GeneID 1337
- COX8A: symbol species_117; initial 0; GeneID 1351
- NADH: symbol species_118; initial 0; KEGG C00004
- NDUFB1: symbol species_119; initial 0; GeneID 4707
- Complex 1: symbol species_120; initial 0
- ATP5I: symbol species_121; initial 0; GeneID 521
- NDUFA2: symbol species_122; initial 0; GeneID 4695
- cc4c1: symbol species_123; initial 0
- COX6A2: symbol species_124; initial 0; GeneID 1339
- SLC25A14: symbol species_125; initial 0; GeneID 9016
- O2: symbol species_126; initial 0; HMDB HMDB0001377
- Ubiquinone: symbol species_127; initial 0; HMDB HMDB0002012
- ATP5F1: symbol species_128; initial 0; GeneID 515
- COX11: symbol species_129; initial 0; GeneID 1353
- NDUFV2: symbol species_130; initial 0; GeneID 4729

Reactions
1. c4d38 (biochemical reaction): O2 => H2O
2. b2b00: H+ <=> H+
3. c243a: H+ <=> H+
4. fa8bc (biochemical reaction): Succinate => e-
5. id86f308da (biochemical reaction): NADH => NAD+ + e-
6. b0e4a (biochemical reaction): e- => Ubiquinone
7. b17ae (biochemical reaction): FADH2 => FAD + e-
   catalyst: c4d30
8. fee15: H+ <=> H+
9. b92fd (biochemical reaction): e- => Ubiquinone
10. f713d (biochemical reaction): Ubiquinone => Cytochrome C
11. f52f4: H+ <=> H+ + ATP
   catalyst: Stalk
12. d057a: H+ <=> H+
   catalyst: c3e7a
13. cdee2 (biochemical reaction): FAD + e- => FADH2
14. b3d7d: H+ <=> H+
15. id65917a83 (catalysis): Complex 1 => Assembly PW
complex 1
16. f0372 (catalysis): TCA cycle => NADH

This is Electron transport chain: OXPHOS system in mitochondria (SBML model, repository wikipathways/sr24-curation).

Publication: PMID 30030361

Metabolic Process An electron transport chain(ETC) couples a chemical reaction between an electron donor (such as NADH) and an electron acceptor (such as O2) to the transfer of H+ ions across a membrane, through a set of mediating biochemical reactions. These H+ ions are used to produce adenosine triphosphate (ATP), the main energy intermediate in living organisms, as they move back across the membrane. In mitochondria, it is the conversion of oxygen to water, NADH to NAD+ and succinate to fumarate that drives the transfer of H+ ions. Source: Wikipedia ([[wikipedia:Electron_transport_chain]])
Proteins on this pathway have targeted assays available via the [https://assays.cancer.gov/available_assays?wp_id=WP111 CPTAC Assay Portal]
[ARROW:a0b32] Curved connections are not supported. [CATALYSIS:a4aef] Interaction is not connected [CATALYSIS:ad726] Interaction is not connected [ARROW:b0e4a] Curved connections are not supported. [ARROW:b17ae] Curved connections are not supported. [ARROW:b92fd] Curved connections are not supported. [ARROW:c4d38] Curved connections are not supported. [ARROW:cdee2] Curved connections are not supported. [CATALYSIS:cfb2a] Interaction is not connected [ARROW:da1d5] Curved connections are not supported. [ARROW:dbdc8] Curved connections are not supported. [ARROW:e0a8b] Curved connections are not supported. [ARROW:f713d] Curved connections are not supported. [ARROW:fa8bc] Curved connections are not supported. [CATALYSIS:feb3f] Interaction is not connected [ARROW:id86f308da] Curved connections are not supported. [LINE:iddb4b9fa] Curved connections are not supported. [LINE:iddb4b9fa] Interaction is not connected [LINE:d057a] Invalid interaction type. [LINE:fee15] Invalid interaction type. [LINE:f52f4] Invalid interaction type. [LINE:b2b00] Invalid interaction type. [LINE:c243a] Invalid interaction type. [LINE:b3d7d] Invalid interaction type.